4'-O-Desmethyl-3-O-acetylpapaveroxine
KEGG compound C21590
Also called: 3-O-Acetyl-4'-O-demethylpapaveroxine

Properties:
- Formula: C23H25NO8
- Exact mass: 443.1580
- Mol weight: 443.45

Reactions:
- (13S,14R)-13-O-Acetyl-1,8-dihydroxy-cis-N-methylcanadine <=> 4'-O-Desmethyl-3-O-acetylpapaveroxine + H+ (R11691)
- 4'-O-Desmethyl-3-O-acetylpapaveroxine + S-Adenosyl-L-methionine <=> 3-O-Acetylpapaveroxine + S-Adenosyl-L-homocysteine (R11692, EC 2.1.1.352, 2.1.1.-)
- 4'-O-Desmethyl-3-O-acetylpapaveroxine + H2O <=> 4'-O-Desmethylpapaveroxine + Acetate (R11694, EC 3.1.1.105)

Pathways:
- Isoquinoline alkaloid biosynthesis (map00950)
- Metabolic pathways (map01100)
- Biosynthesis of secondary metabolites (map01110)

Modules:
- Noscapine biosynthesis, (S)-reticuline => noscapine (M00946)

Cross-references:
- PubChem: 340125650
- ChEBI: 141643
